SNORA5C (Homo sapiens): relations recorded in Comparative Toxicogenomics Database

SNORA5C is affected by (-)-epigallocatechin 3-gallate [PMID 22079256]; DDT [PMID 25014179]; potassium chromate [PMID 22079256]; valproic acid [PMID 29154799].